One subsystem of Thomas2014 - The effect of aspirin resistance on platelet metabolism (constraint-based modelling) (BioModels MODEL1401290000), a genome-scale metabolic model of an unnamed organism: 6 reactions and 9 genes.

- Glycerol cytosol + ATP cytosol => ADP cytosol + Glycerol 3-phosphate cytosol + H+ cytosol in the cytosol. glycerol kinase (EC 2.7.1.30), encoded by 2712 or 2710.
- Nicotinamide adenine dinucleotide cytosol + Glycerol 3-phosphate cytosol <=> Dihydroxyacetone phosphate cytosol + H+ cytosol + Nicotinamide adenine dinucleotide - reduced cytosol in the cytosol. glycerol-3-phosphate dehydrogenase (NAD) (EC 1.1.1.8, 1.1.1.94), encoded by 2819.
- Choline phosphate cytosol + H+ cytosol + CTP cytosol => Diphosphate cytosol + CDPcholine cytosol in the cytosol. choline phosphate cytididyltransferase (EC 2.7.7.15), encoded by 5130 or 9468.
- sn-Glycero-3-phosphocholine cytosol + H2O cytosol => Choline cytosol + Glycerol 3-phosphate cytosol + H+ cytosol in the cytosol. Glycerophosphodiester phosphodiesterase (Glycerophosphocholine) (EC 3.1.4.2, 3.1.4.46), no gene assigned.
- H2O cytosol + 1-alkyl 2-acteylglycerol 3-phosphocholine (homo sapiens) cytosol => 1-alkyl 2-lysoglycerol 3-phosphocholine cytosol + H+ cytosol + Acetate cytosol in the cytosol. Platelet-activating factor acetylhydrolase, encoded by (5049 and 5050) or (5049 and 5050 and 5048) or 5051.
- 1-alkyl 2-lysoglycerol 3-phosphocholine cytosol + Acetyl-CoA cytosol => 1-alkyl 2-acteylglycerol 3-phosphocholine (homo sapiens) cytosol + Coenzyme A cytosol in the cytosol. Alkyl glycerol phosphocholine acetyl transferase, no gene assigned.

Genes: 5130, 9468, 2819, 2712, 2710, 5049, 5050, 5048, 5051

Subsystem: Glycerophospholipid Metabolism